iECW_1372: Tyrosine metabolism
Organism: Escherichia coli W
1 reaction and 1 gene.

reaction | equation | compartment | EC | gene rule | PMID
OHEDH: 2-oxo-hept-3-ene-1,7-dioate hydratase | 2-Oxohept-3-ene-1,7-dioate + H2O -> 2,4-Dihydroxyhept-2-enedioate | cytosol | 4.2.1.- | yegU | -